Cell type: Vasculature, corolla
Species: Nicotiana attenuata
Database: GreenCells
Tissue: corolla

Published markers (5):
- LOC109208300 (sugar transport protein 12-like):  -
- LOC109218160 (low affinity sulfate transporter 3-like):  -
- LOC109232324 (bidirectional sugar transporter N3-like):  -
- LOC109241728 (bidirectional sugar transporter N3-like):  -
- LOC109243913 (peroxidase 47):  -
